Pathway figure: Diagram depicting how tTG participates in an EGFR/Src signaling pathway that leads to enhanced cancer-cell growth
Paper: EGF potentiated oncogenesis requires a tissue transglutaminase-dependent signaling pathway leading to Src activation. Bo Li, et al. Proc Natl Acad Sci U S A. 2010 Jan 26;107(4):1408-1413. PMC2824373, F6
Possible Homo sapiens genes, matched automatically to the figure's text: PIK3CB, PIK3R6, NRAS, PIK3R3, RELA, HRAS, EGF, PIK3CA, PIK3R5, NFKB2, RELB, KRAS, SRC, PIK3CD, PIK3CG, KRT19, REL, NFKB1, PIK3R4
